Coenzyme A biosynthesis in Arabidopsis thaliana (Mouse-ear cress)

Class: Cofactor biosynthesis

Sub-pathway: CoA from (R)-pantothenate
Step 1 of 5: Pantothenate kinase 1, gene PANK1 (At1g60440), UniProt O80765, EC 2.7.1.33
  (R)-pantothenate + ATP => (R)-4'-phosphopantothenate + ADP + H(+) [RHEA:16373] PMID:12860978
  Regulation: Regulated by feedback inhibition by malonyl-CoA.
  Evidence for the pathway: experimental (PMID:12860978)
Step 1 of 5: Pantothenate kinase 2, gene PANK2 (At4g32180), UniProt Q8L5Y9, EC 2.7.1.33, 3.1.3.-
  (R)-pantothenate + ATP => (R)-4'-phosphopantothenate + ADP + H(+) [RHEA:16373] PMID:16897480
  (R)-4'-phosphopantothenate + H2O => (R)-pantothenate + phosphate [RHEA:68332] PMID:27322068
  (R)-4'-phosphopantetheine + H2O => (R)-pantetheine + phosphate [RHEA:68328] PMID:27322068
  (R)-4'-phosphopantetheine sulfonate + H2O => (R)-pantetheine sulfonate + phosphate [RHEA:68336] PMID:27322068
  Cofactors: Mn(2+), Ni(2+)
  Regulation: Activity is strongly promoted by Co(2+), Ni(2+) and Mn(2+) (PubMed:27322068). Activity is inhibited by EDTA (PubMed:27322068).
  Evidence for the pathway: experimental (PMID:16897480)
Step 2 of 5: Phosphopantothenate--cysteine ligase 1, gene PPCS1 (At1g12350), UniProt Q8GXR5, EC 6.3.2.51
  (R)-4'-phosphopantothenate + L-cysteine + ATP => N-[(R)-4-phosphopantothenoyl]-L-cysteine + AMP + diphosphate + H(+) [RHEA:25156] PMID:12860978
Step 2 of 5: Phosphopantothenate--cysteine ligase 2, gene PPCS2 (At5g02080), UniProt Q9LZM3, EC 6.3.2.5
  (R)-4'-phosphopantothenate + L-cysteine + CTP = N-[(R)-4-phosphopantothenoyl]-L-cysteine + CMP + diphosphate + H(+) [RHEA:19397]
  Function: Catalyzes the first step in the biosynthesis of coenzyme A from vitamin B5, where cysteine is conjugated to 4'-phosphopantothenate to form 4-phosphopantothenoylcysteine.
Step 3 of 5: Phosphopantothenoylcysteine decarboxylase, gene HAL3A (At3g18030), UniProt Q9SWE5, EC 4.1.1.36
  N-[(R)-4-phosphopantothenoyl]-L-cysteine + H(+) => (R)-4'-phosphopantetheine + CO2 [RHEA:16793] PMID:11279129, PMID:11923307
  Cofactors: FMN
  Evidence for the pathway: curator inference
Step 3 of 5: Probable phosphopantothenoylcysteine decarboxylase, gene HAL3B (At1g48605), UniProt P94063, EC 4.1.1.36
  N-[(R)-4-phosphopantothenoyl]-L-cysteine + H(+) = (R)-4'-phosphopantetheine + CO2 [RHEA:16793]
  Cofactors: FMN
  Function: Involved in plant growth and salt and osmotic tolerance. Catalyzes the decarboxylation of 4'-phosphopantothenoylcysteine to 4'-phosphopantetheine, a key step in coenzyme A biosynthesis. The enzyme is also able to decarboxylate pantothenoylcysteine to pantothenoylcysteamine.
Step 4 of 5: Phosphopantetheine adenylyltransferase, gene COAD (At2g18250), UniProt Q9ZPV8, EC 2.7.7.3
  (R)-4'-phosphopantetheine + ATP + H(+) = 3'-dephospho-CoA + diphosphate [RHEA:19801] PMID:12860978, PMID:18621975
  Regulation: Inhibited by CoA.
  Location: Cytoplasm
  Function: Reversibly transfers an adenylyl group from ATP to 4'-phosphopantetheine, yielding dephospho-CoA (dPCoA) and pyrophosphate. Does not accept 4'-phosphopantothenoylcysteine as a substrate.
  Evidence for the pathway: curator inference
Step 5 of 5: Dephospho-CoA kinase, gene COAE (At2g27490), UniProt Q9ZQH0, EC 2.7.1.24
  3'-dephospho-CoA + ATP => ADP + CoA + H(+) [RHEA:18245] PMID:12860978
  Location: Peroxisome
  Function: Catalyzes the phosphorylation of the 3'-hydroxyl group of dephosphocoenzyme A to form coenzyme A.
  Evidence for the pathway: curator inference
